Ortholog: galactose-inhibitable lectin heavy subunit
KEGG ortholog K13970
Symbol: HGL

Pathways
- Amoebiasis (map05146)
